4-Coumaroyl-CoA (cpd00192) in ModelSEED biochemistry

formula C30H38N7O18P3S, charge -4, mass 910.0; SMILES CC(C)(COP(=O)([O-])OP(=O)([O-])OC[C@H]1O[C@@H](n2cnc3c(N)ncnc32)[C@H](O)[C@@H]1OP(=O)([O-])[O-])[C@@H](O)C(=O)NCCC(=O)NCCSC(=O)/C=C/c1ccc(O)cc1; InChIKey DMZOKBALNZWDKI-MATMFAIHSA-J

Synonyms: (E)-4-coumaroyl-CoA; 4-Hydroxycinnamoyl-CoA; 4-coumaryl-CoA; 4-hydroxycinnamoyl-CoA; p-coumaroyl-CoA; p-coumaryl-CoA; trans-4-coumaroyl-CoA; p-Coumaroyl-CoA

KEGG C00223; MetaCyc P-COUMAROYL-COA; ChEBI 85008; BiGG 4cmcoa, coucoa

Formed in:
- ATP + CoA + 4-Coumarate <=> PPi + AMP + 4-Coumaroyl-CoA (rxn01182, EC 6.2.1.12)
- Isoliquiritigenin => 4-Coumaroyl-CoA (rxn04422, EC 1.3.1.-, 2.3.1.74)
- 4 CoA + 3 CO2 + Isoliquiritigenin => NADPH + H+ + 3 Malonyl-CoA + 4-Coumaroyl-CoA (rxn05020, EC 2.3.1.170)
- CoA + p-Coumaroyl quinic acid => 4-Coumaroyl-CoA + Quinate (rxn05136, EC 2.3.1.133)
- NADPH + O2 + H+ + Cinnamoyl-CoA => H2O + NADP + 4-Coumaroyl-CoA (rxn14020, EC 1.14.13.11)
- Cinnamoyl-CoA => 4-Coumaroyl-CoA (rxn21566)
- 3-(4-hydroxyphenyl)-3-hydroxy-propanoyl-CoA <=> H2O + 4-Coumaroyl-CoA (rxn21571, EC 4.2.1.17)
- CoA => 4-Coumaroyl-CoA + Quinate (rxn42024, EC 2.3.1.133)
- CoA + kaempferol 3-O-(4"-O-p-coumaroyl)-glucoside => 4-Coumaroyl-CoA + Kaempferol 3-O-glucoside (rxn44426)
- (R)-3-(4-hydroxyphenyl)lactoyl-CoA <=> H2O + 4-Coumaroyl-CoA (rxn44705)
- CoA + kaempferol 3-O-(3"-O-p-coumaroyl)-glucoside => 4-Coumaroyl-CoA + Kaempferol 3-O-glucoside (rxn47118)
- CoA + Tribuloside => 4-Coumaroyl-CoA + Kaempferol 3-O-glucoside (rxn47948)
Consumed in:
- 3 Malonyl-CoA + 4-Coumaroyl-CoA => 4 CoA + 3 CO2 + Apigenin (rxn01178)
- 3 H+ + 3 Malonyl-CoA + 4-Coumaroyl-CoA => 4 CoA + 3 CO2 + Isosalipurpol (rxn01179, EC 2.3.1.74)
- 3 H+ + 3 Malonyl-CoA + 4-Coumaroyl-CoA => 4 CoA + 4 CO2 + Resveratrol (rxn01180, EC 2.3.1.95)
- NADPH + H+ + 4-Coumaroyl-CoA <=> NADP + CoA + p-Coumaraldehyde (rxn01181, EC 1.2.1.44)
- Agmatine + 4-Coumaroyl-CoA <=> CoA + H+ + N-(4-Guanidinobutyl)-4-hydroxycinnamide (rxn01183, EC 2.3.1.64)
- 4-Coumaroyl-CoA + Shikimate <=> CoA + 4-Coumaroylshikimate (rxn01743, EC 2.3.1.133)
- 4-Coumaroyl-CoA + Kaempferol 3-sophorotrioside <=> CoA + Kaempferol 3-O-[6-(4-coumaroyl)-beta-D-glucosyl-(1->2)-beta-D-glucosyl-(1->2)- beta-D-glucoside] (rxn04621, EC 2.3.1.173)
- 4-Coumaroyl-CoA => Caffeoyl-CoA (rxn05139, EC 1.14.13.-)
- 4-Coumaroyl-CoA + Cyanidin 3-O-glucoside <=> CoA + Cyanidin 3-O-(6-O-p-coumaroyl)glucoside (rxn07111, EC 2.3.1.-, 2.3.1.215)
- 4-Coumaroyl-CoA + Cyanin <=> CoA + Shisonin (rxn07112, EC 2.3.1.-)
- NADPH + 4 H+ + 3 Malonyl-CoA + 4-Coumaroyl-CoA => H2O + NADP + 4 CoA + 3 CO2 + Isoliquiritigenin (rxn07219, EC 1.3.1.-, 2.3.1.170)
- 4-Coumaroyl-CoA + Pelargonin <=> CoA + Pelargonidin 3-O-beta-D-glucoside 5-O-(6-coumaroyl-beta-D-glucoside) (rxn07670, EC 2.3.1.153)
- 4-Coumaroyl-CoA + Cyanin <=> CoA + Cyanidin 3-O-beta-D-glucoside 5-O-(6-coumaroyl-beta-D-glucoside) (rxn07672, EC 2.3.1.153)
- 4-Coumaroyl-CoA + Delphin <=> CoA + Delphinidin 3-O-beta-D-glucoside 5-O-(6-coumaroyl-beta-D-glucoside) (rxn07673, EC 2.3.1.153)
- 4-Coumaroyl-CoA + Pelargonidin 3-glucoside <=> CoA + Pelargonidin 3-(6-p-coumaroyl)glucoside (rxn07717, EC 2.3.1.-)
- 4-Coumaroyl-CoA + Mirtillin <=> CoA + Delphinidin 3-(6-p-coumaroyl)glucoside (rxn07719, EC 2.3.1.-)
- H2O + H+ + 4-Coumaroyl-CoA <=> 4-hydroxyphenyl-beta-hydroxypropionyl-coa (rxn12247)
- H2O + 4-Coumaroyl-CoA <=> Acetyl-CoA + p-Hydroxybenzaldehyde (rxn12676)
- H2O + NAD + CoA + 4-Coumaroyl-CoA <=> NADH + Acetyl-CoA + H+ + 4-hydroxybenoyl-CoA (rxn13207)
- H2O + 4-Coumaroyl-CoA + p-Coumaroyl-diketide-CoA <=> 2 CoA + CO2 + Bisdemethoxycurcumin (rxn14051, EC 2.3.1.-, 2.3.1.219)
- H+ + Malonyl-CoA + 4-Coumaroyl-CoA <=> CoA + CO2 + p-Coumaroyl-diketide-CoA (rxn14243, EC 2.3.1.-, 2.3.1.218)
- H2O + 4-Coumaroyl-CoA + Feruloyl-diketide-CoA <=> 2 CoA + CO2 + Demethoxycurcumin (rxn14400, EC 2.3.1.-)
- H2O + NAD + CoA + 4-Coumaroyl-CoA <=> NADH + Acetyl-CoA + H+ + 4-Hydroxybenzoyl-CoA (rxn15780)
- H2O + H+ + Malonyl-CoA + 4-Coumaroyl-CoA + Hexanoyl-CoA <=> 3 CoA + 2 CO2 + 1-(4-Hydroxyphenyl)-1-decene-3,5-dione (rxn15792)
- 3 4-Coumaroyl-CoA + Spermidine <=> 3 CoA + 3 H+ + N1,N5,N10-Tricoumaroyl spermidine (rxn15887, EC 2.3.1.-)
- Putrescine + 4-Coumaroyl-CoA <=> CoA + H+ + p-Coumaroylputrescine (rxn16116, EC 2.3.1.-)
- 4-Coumaroyl-CoA + Flavonol-glucosyl-glucosyl-glucosides <=> CoA + Flavonol-cumaroyl-glucosides (rxn17467, EC 2.3.1.173)
- 4-Coumaroyl-CoA => Feruloyl-CoA (rxn21570)
- NADPH + 4-Coumaroyl-CoA + FADH2 => NADP + FAD + H+ + 4-hydroxydihydrocinnamoyl-CoA (rxn21850)
- H2O + 4-Coumaroyl-CoA + 3-Oxooctanoyl-CoA <=> 2 CoA + CO2 + 1-(4-Hydroxyphenyl)-1-decene-3,5-dione (rxn23094, EC 2.3.1.-)
- O2 + 2-Oxoglutarate + 4-Coumaroyl-CoA => CO2 + Succinate + 2,4-dihydroxycinnamoyl-CoA (rxn23277, EC 1.14.11.-)
- H+ + 2 Malonyl-CoA + 4-Coumaroyl-CoA => 3 CoA + 2 CO2 + Bis-noryangonin (rxn24315, EC 2.3.1.-)
- H2O + 2 H+ + 3 Malonyl-CoA + 4-Coumaroyl-CoA <=> 4 CoA + 3 CO2 + p-coumaroyltriacetate (rxn24316, EC 2.3.1.-)
- 4-Coumaroyl-CoA + (R)-3-(4-Hydroxyphenyl)lactate <=> CoA + 4-coumaroyl-4'-hydroxyphenyllactate (rxn24336)
- 3 H+ + 3 Malonyl-CoA + 4-Coumaroyl-CoA => 4 CoA + 3 CO2 + p-Coumaroyltriacetic acid lactone (rxn24463, EC 2.3.1.-)
- 4-Coumaroyl-CoA + pelargonidin-3,5-diglucoside <=> CoA + pelargonidin-3,5-diglucoside-5-O-p-coumaroylglucoside (rxn24476, EC 2.3.1.153)
- 4-Coumaroyl-CoA + Pelargonidin 3-glucoside <=> CoA + H+ + pelargonidin 3-O-beta-D-p-coumaroylglucoside (rxn24552, EC 2.3.1.-)
- 4-Coumaroyl-CoA + cyanidin-3,5-diglucoside <=> CoA + Shisonin (rxn24662, EC 2.3.1.-)
- 4-Coumaroyl-CoA + Cyanidin 3-O-glucoside <=> CoA + H+ + cyanidin 3-(p-coumaroyl)-glucoside (rxn24686, EC 2.3.1.-)
- 4-Coumaroyl-CoA + kaempferol 3-O-beta-D-glucosyl-(1->2)-glucosyl-(1->2)-beta-D-glucoside <=> CoA + kaempferol 3-O-[6-(4-coumaroyl)-beta-D-glucosyl-(1->2)-glucosyl-(1->2)-beta-D-glucoside (rxn24759, EC 2.3.1.173)
- H2O + H+ + Malonyl-CoA + 4-Coumaroyl-CoA => 2 CoA + 2 CO2 + p-Hydroxybenzalacetone (rxn24941, EC 2.3.1.-, 2.3.1.212)
- 4-Coumaroyl-CoA + Serotonin <=> CoA + H+ + p-coumaric acid serotonin amide (rxn25096, EC 2.3.1.M35)
- 4-Coumaroyl-CoA + Tyramine <=> CoA + H+ + p-coumaroyltyramine (rxn25100, EC 2.3.1.110)
- NADPH + 3 Malonyl-CoA + 4-Coumaroyl-CoA => NADP + 4 CoA + 3 CO2 + Isoliquiritigenin (rxn30817)
- 59 H+ + 31 Malonyl-CoA + 27 4-Coumaroyl-CoA <=> 58 CoA + 21 CO2 + 21 Isosalipurpol (rxn31420)
- 21 NADPH + 80 H+ + 31 Malonyl-CoA + 27 4-Coumaroyl-CoA <=> 21 H2O + 21 NADP + 58 CoA + 21 CO2 + 21 Isoliquiritigenin (rxn31514)
- H2O + 4-Coumaroyl-CoA <=> 2 H+ + Caffeoyl-CoA (rxn31906)
- H2O + H+ + Malonyl-CoA + 2 4-Coumaroyl-CoA <=> 3 CoA + 2 CO2 + Bisdemethoxycurcumin (rxn40092, EC 2.3.1.211)
- 4-Coumaroyl-CoA + Anthocyanidin 3-O-beta-D-glucoside <=> CoA + Anthocyanidin 3-O-[6-O-(4-hydroxycinnamoyl)-beta-D-glucoside] (rxn40095)
- S-Adenosyl-L-methionine + 4-Coumaroyl-CoA => CoA + H+ + 5-Methylthioadenosine + N-(4-Coumaroyl)-L-homoserine lactone (rxn40305, EC 2.3.1.229)
- 4-Coumaroyl-CoA + isorhamnetin 3-O-(6"-O-feruloyl)-glucoside <=> CoA + isorhamnetin 3-O-(3"-O-p-coumaroyl, 6"-O-feruloyl)-glucoside (rxn40854)
- NADPH + O2 + H+ + 4-Coumaroyl-CoA => H2O + NADP + Caffeoyl-CoA (rxn41351)
- 4-Coumaroyl-CoA + cyanidin 3-O-[2"-O-(xylosyl)] glucoside <=> CoA + H+ + cyanidin 3-O-[2"-O-xylosyl) 6"-O-(p-coumaroyl) glucoside (rxn42077)
- 2 4-Coumaroyl-CoA + Spermidine <=> 2 CoA + 2 H+ + N1,N8-bis(coumaroyl)-spermidine (rxn42518, EC 2.3.1.249)
- NADPH + H+ + 4-Coumaroyl-CoA => NADP + 4-hydroxydihydrocinnamoyl-CoA (rxn42744, EC 1.3.1.117)
- 4-Coumaroyl-CoA + isorhamnetin 3-O-glucoside <=> CoA + isorhamnetin 3-O-(6"-O-p-coumaroyl)-glucoside (rxn43469)
- 4-Coumaroyl-CoA + Tribuloside <=> CoA + kaempferol 3-O-(3",6"-O-di-p-coumaroyl)-glucoside (rxn43487)
- 4-Coumaroyl-CoA + glucosyl 3-quercetin => CoA + quercetin 3-O-(4"-O-p-coumaroyl)-glucoside (rxn43509)
- 4-Coumaroyl-CoA + pelargonidin 3-O-[2"-O-(xylosyl)] glucoside <=> CoA + H+ + pelargonidin 3-O-[2"-O-xylosyl) 6"-O-(p-coumaroyl) glucoside (rxn45254)
- 4-Coumaroyl-CoA + isorhamnetin 3-O-glucoside <=> CoA + isorhamnetin 3-O-(3"-O-p-coumaroyl)-glucoside (rxn45289)
- 4-Coumaroyl-CoA + kaempferol 3-O-(6"-O-feruloyl)-glucoside <=> CoA + kaempferol 3-O-(3"-O-p-coumaroyl, 6"-O-feruloyl)-glucoside (rxn45342)
- 4-Coumaroyl-CoA + Tribuloside <=> CoA + kaempferol 3-O-(4",6"-O-di-p-coumaroyl)-glucoside (rxn45343)
- 4-Coumaroyl-CoA + quercetin 3-O-(6"-O-feruloyl)-glucoside <=> CoA + quercetin 3-O-(3"-O-p-coumaroyl, 6"-O-feruloyl)-glucoside (rxn45392)
- 4-Coumaroyl-CoA + isorhamnetin 3-O-glucoside <=> CoA + isorhamnetin 3-O-(4"-O-p-coumaroyl)-glucoside (rxn45679)
- 4-Coumaroyl-CoA + quercetin 3-O-(6"-O-p-coumaroyl)-glucoside <=> CoA + quercetin 3-O-(3',6"-O-di-p-coumaroyl)-glucoside (rxn45768)
- 4-Coumaroyl-CoA + Anthocyanidin-3,5-diglucoside <=> CoA + Anthocyanidin 3-glucoside-5-hydroxycinnamoylglucoside (rxn46103)
- 4-Coumaroyl-CoA + glucosyl 3-quercetin => CoA + quercetin 3-O-(3'-O-p-coumaroyl)-glucoside (rxn46288)
- 4-Coumaroyl-CoA + isorhamnetin 3-O-(6"-O-p-coumaroyl)-glucoside <=> CoA + isorhamnetin 3-O-(3",6"-O-di-p-coumaroyl)-glucoside (rxn46542)
- 4-Coumaroyl-CoA + (R)-3-(4-Hydroxyphenyl)lactate <=> 4-Coumarate + (R)-3-(4-hydroxyphenyl)lactoyl-CoA (rxn46948)
- 4-Coumaroyl-CoA + glucosyl 3-quercetin => CoA + quercetin 3-O-(6"-O-p-coumaroyl)-glucoside (rxn47108)
- 4-Coumaroyl-CoA + Anthocyanidin-3-O-beta-D-glucosides <=> CoA + Anthocyanidin-cinnamoyl-glucosides (rxn47301)
- 4-Coumaroyl-CoA + p-Coumaryl alcohol <=> CoA + 4-coumaryl-4-coumarate (rxn47844)
- 4-Coumaroyl-CoA + an anthocyanidin 3,5-di-O-beta-D-glucoside <=> CoA + an anthocyanidin 3-O-beta-D-glucoside 5-O-beta-D-[(6-O-(E)-4-coumaroyl)glucoside] (rxn49002)
- H2O + 4-Coumaroyl-CoA + (E)-feruloylacetyl-CoA <=> 2 CoA + CO2 + Demethoxycurcumin (rxn50350)
- 4-Coumaroyl-CoA + an anthocyanidin 3-O-beta-D-glucoside <=> CoA + an anthocyanidin 3-O-[6-O-(4-hydroxycinnamoyl)-beta-D--glucoside] (rxn50387)
- H2O + 4-Coumaroyl-CoA <=> 3-hydroxy-3-(4-hydroxyphenyl)propanoyl-CoA (rxn51291)
- 4-Coumaroyl-CoA + myricetin 3-O-[beta-D-glucosyl-(1->2)-alpha-L-rhamnoside] <=> CoA + myricetin 3-O-[(6-O-(E)-4-coumaroyl-beta-D-glucosyl)-(1->2)-alpha-L-rhamnoside] (rxn55003)
- 4-Coumaroyl-CoA + 5-hydroxyanthranilate <=> CoA + Avenanthramide A (rxn56202)
- H+ + 4-Coumaroyl-CoA + (4E)-5-(4-hydroxyphenyl)-3-oxopent-4-enoic acid <=> CoA + CO2 + Bisdemethoxycurcumin (rxn57029)
- 2 H+ + 2 Malonyl-CoA + 4-Coumaroyl-CoA + Polyketide-ACP-Proteins <=> 3 CoA + 2 CO2 + (6E)-7-(4-hydroxyphenyl)-3,5-dioxohept-6-enoyl-[styrylpyrone synthase] (rxn57647)
- H+ + 4-Coumaroyl-CoA + feruloyl diketide <=> CoA + CO2 + Demethoxycurcumin (rxn59983)